A lipid-related gene of Rattus norvegicus (LIPID MAPS Proteome Database).

EC Number: 2.7.1.107
Summary: putative diacylglycerol kinase associated with the cytoskeleton of purkinje cells [RGD, Feb 2006]
Catalytic Activity: ATP + 1,2-diacyl-sn-glycerol = ADP + 1,2- diacyl-sn-glycerol 3-phosphate.
Similarity: Belongs to the eukaryotic diacylglycerol kinase family
Similarity: Contains 1 DAGKc domain. {ECO:0000255 PROSITE- ProRule:PRU00783}.
Similarity: Contains 2 EF-hand domains. {ECO:0000255 PROSITE- ProRule:PRU00448}.
Similarity: Contains 2 phorbol-ester/DAG-type zinc fingers
Tissue Specificity: Expressed specifically in brain and localized predominantly in cerebellar Purkinje cells.
KEGG pathways: Glycerolipid metabolism; Glycerophospholipid metabolism; Metabolic pathways; Phosphatidylinositol signaling system
Reactome pathways: Effects of PIP2 hydrolysis; G alpha (q) signalling events; Gastrin-CREB signalling pathway via PKC and MAPK; GPCR downstream signaling; Hemostasis; Platelet activation, signaling and aggregation; Signaling by GPCR; Signal Transduction
GO function: ATP binding (IEA); calcium ion binding (IEA); diacylglycerol kinase activity (IDA); NAD+ kinase activity (IEA)
GO process: intracellular signal transduction (IEA); neuron development (IEP); protein kinase C-activating G-protein coupled receptor signaling pathway (TAS)
GO component: intracellular membrane-bounded organelle (IEA); plasma membrane (IEA)
Domains: ATP-NAD kinase-like domain; Diacylglycerol kinase type I, N-terminal; Diacylglycerol kinase, accessory domain; Diacylglycerol kinase, catalytic domain; EF-Hand 1, calcium-binding site; EF-hand domain; EF-hand domain pair; Protein kinase C-like, phorbol ester/diacylglycerol-binding domain

Together, these records describe Dgkg, diacylglycerol kinase, gamma (Rattus norvegicus).